Pathway figure: Expression and Functional Studies of Ubiquitin C-Terminal Hydrolase L1 Regulated Genes
Paper: Expression and Functional Studies of Ubiquitin C-Terminal Hydrolase L1 Regulated Genes. Anjali Bheda, et al. PLoS One. 2009;4(8):e6764. PMC2729380, Figure 6
Automatic matches of the figure's words to Homo sapiens gene names (unchecked): SMAD3, CEBPE, BIK, EIF4E, EGR1, SKI, PML, SP100, TAPBP, TSC22D3, PXN, UCHL1

Caption: The genes that are shaded red are up-regulated and those that are green are down-regulated. The intensity of the color shows the degree of up-or down-regulation. A solid line represents a direct interaction while a dotted line represents an indirect interaction between the two gene products (A). Working Model: Increased expression of UCH L1 in malignant cells leads to cell cycle progression, increased proliferation and migration and at the same time abrogation of apoptotic pathways and immune responses and thus promotes tumor progression (B).
